Characterised fungal biosynthetic genes: FR901379 (FunBGCs)

Organism: Coleophoma empetri

Genes, in cluster order
- mcfM (WOZ30807.1): thioesterase McfM

References: PMID 36879280